1-propyl-8-(4-sulfophenyl)xanthine
Mus musculus, Comparative Toxicogenomics Database, MeSH C518874

Interactions in context:
- 1-propyl-8-(4-sulfophenyl)xanthine inhibits the reaction [[BAY 60-6583 co-treated with cobaltous chloride] results in increased expression of CXCL12 protein] (PMID 27590504)
- 1-propyl-8-(4-sulfophenyl)xanthine inhibits the reaction [BAY 60-6583 results in increased expression of CXCL12 protein] (PMID 27590504)
- 1-propyl-8-(4-sulfophenyl)xanthine inhibits the reaction [BAY 60-6583 results in increased expression of FGF2 protein] (PMID 27590504)

Effects on cell and tissue processes:
- 1-propyl-8-(4-sulfophenyl)xanthine results in decreased cell population proliferation, in Skin, Cell Line, Tumor (PMID 27590504)
